Curated chemical-gene interactions, Comparative Toxicogenomics Database
Organism: Mus musculus

Interactions in context:
- the compound binds to and results in increased activity of EDNRB protein (PMID 15072961)

Compound: sarafotoxins s6 (MeSH C057354)
